Regulator: ACSS2
Type: protein
Organism: Homo sapiens
Identifier: Q9NR19
Protein name: Acetyl-coenzyme A synthetase, cytoplasmic

Targets:
1. ACSS2 up-regulates the quantity of acetyl-CoA(4-) (small molecule) by chemical modification. PMID 10843999
2. ACSS2 down-regulates the quantity of acetate (small molecule) by chemical modification. PMID 10843999
3. ACSS2 down-regulates the quantity of coenzyme A(4-) (small molecule) by chemical modification. PMID 10843999
4. ACSS2 increases the expression of BECN1 by transcriptional regulation. PMID 28552616
5. ACSS2 increases the expression of CTSA by transcriptional regulation. PMID 28552616
6. ACSS2 increases the expression of GBA by transcriptional regulation. PMID 28552616
7. ACSS2 increases the expression of GUSB by transcriptional regulation. PMID 28552616
8. ACSS2 increases the expression of LAMP1 by transcriptional regulation. PMID 28552616
9. ACSS2 increases the expression of MAP1LC3B by transcriptional regulation. PMID 28552616
10. ACSS2 increases the expression of PPM1D by transcriptional regulation. PMID 28552616